MNXR114647: 2-hydroxy-2-methylpropanal:NAD+ oxidoreductase

Reaction: NADH + 2 H(+) + 2-hydroxy-2-methylpropanoate = 2-hydroxy-2-methylpropanal + NAD(+) + H2O
Mass and charge balanced.
Compounds:
- NADH (MNXM10; chebi:57945), C21H27N7O14P2, charge -2, SMILES NC(=O)C1=CN([C@@H]2O[C@H](COP(=O)([O-])OP(=O)([O-])OC[C@H]3O[C@@H](N4C=NC5=C4N=CN=C5N)[C@H](O)[C@@H]3O)[C@@H](O)[C@H]2O)C=CC1
- H(+) (MNXM1; mnx:PROTON), H, charge 1, SMILES [H+]
- 2-hydroxy-2-methylpropanoate (MNXM35170; chebi:19641), C4H7O3, charge -1, SMILES CC(C)(O)C(=O)[O-]
- 2-hydroxy-2-methylpropanal (MNXM162450; chebi:131846), C4H8O2, charge 0, SMILES CC(C)(O)C=O
- NAD(+) (MNXM8; chebi:57540), C21H26N7O14P2, charge -1, SMILES NC(=O)C1=CC=C[N+]([C@@H]2O[C@H](COP(=O)([O-])OP(=O)([O-])OC[C@H]3O[C@@H](N4C=NC5=C4N=CN=C5N)[C@H](O)[C@@H]3O)[C@@H](O)[C@H]2O)=C1
- H2O (WATER; mnx:WATER), H2O, charge 0, SMILES [H]O[H]
EC numbers: 1.2.1.98 (2-hydroxy-2-methylpropanal dehydrogenase)

The same reaction in each source database:
- KEGG R11350 (2-hydroxy-2-methylpropanal:NAD+ oxidoreductase): 2-Hydroxy-2-methylpropanal + NAD+ + H2O <=> 2-Hydroxy-2-methylpropanoate + NADH + H+
- MetaCyc RXN-17603: 2-hydroxy-2-methylpropanal + NAD+ + H2O => 2-hydroxy-2-methylpropanoate + NADH + 2 H+
- Rhea 49616: 2-hydroxy-2-methylpropanal + NAD(+) + H2O = 2-hydroxy-2-methylpropanoate + NADH + 2 H(+)
- ModelSEED rxn45916: H2O + NAD + 2-hydroxy-2-methylpropanal = NADH + 2 H+ + 2-hydroxy-2-methylpropanoate
